Ortholog: D-aspartate oxidase
KEGG ortholog K00272
Symbol: DDO
EC: 1.4.3.1

Reactions catalysed
* D-Aspartate + H2O + Oxygen <=> Oxaloacetate + Ammonia + Hydrogen peroxide (R00359)

Pathways
* Alanine, aspartate and glutamate metabolism (map00250)
* D-Amino acid metabolism (map00470)
* Metabolic pathways (map01100)
* Peroxisome (map04146)

Functional classification
* Enzymes > 1. Oxidoreductases > 1.4  Acting on the CH-NH2 group of donors > 1.4.3  With oxygen as acceptor > 1.4.3.1  D-aspartate oxidase

Genes in model organisms
* Homo sapiens (human): DDO
* Mus musculus (house mouse): Ddo
* Drosophila melanogaster (fruit fly): Daao1
* Caenorhabditis elegans (nematode): ddo-1, ddo-2, ddo-3
* Rattus norvegicus (rat): Ddo
* Danio rerio (zebrafish): ddo

Cross-references
* GO: 0008445

References
* Yamamoto A et al. Immunohistochemical localization of D-aspartate oxidase in porcine peripheral tissues. Amino Acids 41:529-36 (2011) doi:10.1007/s00726-010-0785-y
* Katane M et al. Caenorhabditis elegans has two genes encoding functional d-aspartate oxidases. FEBS J 274:137-49 (2007) doi:10.1111/j.1742-4658.2006.05571.x
